EC 2.7.1.138: ceramide kinase

Reaction catalysed:
- an N-acylsphing-4-enine + ATP = an N-acylsphing-4-enine 1-phosphate + ADP + H(+)
Other names: acylsphingosine kinase
Class: Transferases (EC 2.-.-.-) > Transferring phosphorus-containing groups (EC 2.7.-.-) > Phosphotransferases with an alcohol group as acceptor (EC 2.7.1.-)
Rhea reactions: an N-acylsphing-4-enine + ATP = an N-acylsphing-4-enine 1-phosphate + ADP + H(+) (RHEA:17929)
Cofactors recorded on its proteins: Mg(2+) (8), Ca(2+) (4)
Pathways recorded on its proteins:
- Lipid metabolism; glycerolipid metabolism (5)
- Lipid metabolism; sphingolipid metabolism (1)

Swiss-Prot proteins (10 in 8 organisms):
- Arabidopsis thaliana (Mouse-ear cress): CERK (Q6USK2)
- Caenorhabditis elegans: cerk-1 (Q9TZI1)
- Danio rerio (Zebrafish) (Brachydanio rerio): agk (Q7ZW00)
- Homo sapiens (Human): AGK (Q53H12), CERK (Q8TCT0)
- Mus musculus (Mouse): Agk (Q9ESW4), Cerk (Q8K4Q7)
- Oryza sativa subsp. japonica (Rice): CERK (C0LT23)
- Pongo abelii (Sumatran orangutan) (Pongo pygmaeus abelii): AGK (Q5RED7)
- Xenopus laevis (African clawed frog): agk (Q7ZYJ3)
